low-molecular-weight alkaline phosphatase A, LapA probable binding protein component of ABC transporter (lapA, PA0688)

Organism: Pseudomonas aeruginosa PAO1
Location: Extracellular
General function: transport, biological_process, protein secretion by the type II secretion system, protein transport by the Sec complex
Specific function: molecular_function